MIR346 (microRNA 346)
Signalling relations curated in SPIKE. Organism: Homo sapiens.

- Downstream: MIR346 inhibits (-) LIF. Luciferase activity assay [Oskowitz 2008, PMID 19011087]